Steroid biosynthesis (pathway)

ModelSEED model template for human. Each reaction is followed by the functional roles that bring it into a model.

2 Farnesyldiphosphate <=> PPi + Presqualene diphosphate (rxn00498; conditional)
NADPH + H+ + Presqualene diphosphate <=> NADP + PPi + Supraene (rxn02062; conditional)
NADPH + O2 + H+ + Supraene <=> H2O + NADP + Squalene 2,3-oxide (rxn02063; conditional)
Squalene 2,3-oxide <=> Lanosterol (rxn02290; conditional)
NADPH + H+ + Lanosterol <=> NADP + 24,25-Dihydrolanosterol (rxn02618; conditional)
NADP + Cholesterol <=> NADPH + H+ + Desmosterol (rxn01063; conditional)
NAD + Cholesterol <=> NADH + H+ + Provitamin D3 (rxn01058; conditional)
NADP + Cholesterol <=> NADPH + H+ + Provitamin D3 (rxn01062; conditional)
NADPH + O2 + H+ + Calcidiol <=> H2O + NADP + Calcitriol (rxn02578; conditional)
NADPH + O2 + H+ + Calcitriol => H2O + NADP + Calcitetrol (rxn16357; gapfilling)
S-Adenosyl-L-methionine + Zymosterol <=> S-Adenosyl-homocysteine + H+ + Fecosterol (rxn03063; conditional)
NADP + Zymostenol <=> NADPH + H+ + Zymosterol (rxn03007; conditional)
Lathosterol <=> Zymostenol (rxn02407; conditional)
NADP + 14-Demethyllanosterol <=> NADPH + H+ + 4,4-Dimethyl-5alpha-cholesta-8,14,24-trien-3beta-ol (rxn03911; conditional)
NADP + Ergosterol <=> NADPH + H+ + 5,7,22,24(28)-Ergostatetraenol (rxn03913; conditional)
H2O + Calcidiol + Oxidizedferredoxin <=> O2 + 2 H+ + Vitamin D3 + Reducedferredoxin (rxn06424; conditional)
NADPH + H+ + delta8,14 -Sterol <=> NADP + 4alpha-Methylfecosterol (rxn07314; conditional)
4alpha-Methylfecosterol <=> 24-Methylene lophenol (rxn07315; conditional)
S-Adenosyl-L-methionine + 24-Methylene lophenol <=> S-Adenosyl-homocysteine + H+ + 24-Ethylidene lophenol (rxn04028; conditional)
Fecosterol <=> Episterol (rxn07328; gapfilling)
NADP + Episterol <=> NADPH + H+ + 5,7,24(28)-Ergostatrienol (rxn07336; conditional)
  requires: lathosterol oxidase (EC 1.14.21.6)
NADP + 5,7,24(28)-Ergostatrienol <=> NADPH + H+ + 5,7,22,24(28)-Ergostatetraenol (rxn07337; gapfilling)
NADPH + H+ + 14-Demethyllanosterol <=> NADP + 4,4-Dimethyl-5alpha-cholesta-8-en-3beta-ol (rxn11681; conditional)
NADPH + H+ + 7-Dehydrodesmosterol <=> NADP + Provitamin D3 (rxn11682; conditional)
3 NADPH + 3 O2 + 2 H+ + 14-Demethyllanosterol <=> 4 H2O + 3 NADP + 4alpha-Methylzymosterol-4-carboxylate (rxn11683; conditional)
NADP + 4alpha-Methylzymosterol-4-carboxylate <=> NADPH + CO2 + 3-Keto-4-methylzymosterol (rxn07325; conditional)
  requires: sterol-4alpha-carboxylate 3-dehydrogenase (decarboxylating) (EC 1.1.1.170)
NADPH + H+ + 3-Keto-4-methylzymosterol <=> NADP + 4-methylzymosterol (rxn14019; conditional)
  requires: 3-keto-steroid reductase (EC 1.1.1.270)
NADPH + H+ + 5,7,22,24(28)-Ergostatetraenol => NADP + 5-Dehydroepisterol (rxn15680; gapfilling)
NADP + Episterol <=> NADPH + H+ + 5-Dehydroepisterol (rxn15679; gapfilling)
NADPH + O2 + H+ + Calcidiol => H2O + NADP + Secalciferol (rxn16358; gapfilling)
H2O + Cholesterol ester <=> Carboxylic acid + Cholesterol (rxn01066; conditional)
Cholesterol + Acyl-CoA <=> CoA + Cholesterol ester (rxn06002; conditional)
NADH + O2 + H+ + Lathosterol <=> 2 H2O + NAD + Provitamin D3 (rxn02371; conditional)
  requires: lathosterol oxidase (EC 1.14.21.6)
Zymosterol <=> 5alpha-Cholesta-7,24-dien-3beta-ol (rxn03281; conditional)
NADP + Lathosterol <=> NADPH + H+ + 5alpha-Cholesta-7,24-dien-3beta-ol (rxn03973; conditional)
NADPH + O2 + H+ + Lathosterol <=> 2 H2O + NADP + Provitamin D3 (rxn04993; conditional)
  requires: lathosterol oxidase (EC 1.14.21.6)
3 NADPH + 3 O2 + 2 H+ + Lanosterol <=> 4 H2O + 3 NADP + Formate + 4,4-Dimethyl-5alpha-cholesta-8,14,24-trien-3beta-ol (rxn03912; conditional)